Automatic matches of the figure's words to Homo sapiens gene names (unchecked): TXNIP, NLRP3, IL1B

Caption: Trx regulation in TMAO-caused inflammation. TMAO induces the activation of FoxO1 in the liver by binding to PERK, an ER stress sensor, which initiates the unfolded protein response (UPR). This process not only triggers oxidative stress but also contributes to the development of metabolic syndrome. This, in turn, triggers the NLRP3 inflammasome through the NF-κB pathway. This activation of NF-κB may stem from oxidant release due to ER-mediated stress, leading to the dissociation of TXNIP from Trx and subsequent binding and activation of NF-κB. NF-κB then prompts the induction of NLRP3, leading to the assembly with ASC and procaspase-1. This leads to caspase-1-mediated conversion of pro-IL-1β to the activated form IL-1β and triggering the inflammation. TMAO exposure causes oxidative stress and inflammatory cytokine release in endothelial cells, contributing to metabolic disease. (TMAO: trimethylamine N-oxide, PERK: PKR-like eukaryotic initiation factor 2α kinase, UPR: Unfolded Protein Response, NLRP3: NOD-like receptor protein 3, NF-κB: Nuclear Factor-Kappa B, TXNIP: Thioredoxin-Interacting Protein, ASC: Apoptosis-associated speck-like protein containing a CARD).
Paper: Thioredoxin/Glutaredoxin Systems and Gut Microbiota in NAFLD: Interplay, Mechanism, and Therapeutical Potential. Minghui Zhu, et al. Antioxidants (Basel). 2023 Sep;12(9):1680. PMC10525532, F4
Pathway figure: Thioredoxin/Glutaredoxin Systems and Gut Microbiota in NAFLD: Interplay, Mechanism, and Therapeutical Potential
